An enzyme

Reaction:
* acetyl-CoA + 3 malonyl-CoA + NADPH + H+ = 6-methylsalicylate + 4 CoA + 3 CO2 + NADP+ + H2O

Reactions in KEGG:
* Acetyl-CoA + 3 Malonyl-CoA + NADPH + H+ <=> 6-Methylsalicylate + 4 CoA + 3 CO2 + NADP+ + H2O (R07253)

Substrates:
* acetyl-CoA; malonyl-CoA; NADPH; H+

Products:
* 6-methylsalicylate; CoA; CO2; NADP+; H2O

Pathways:
* Biosynthesis of enediyne antibiotics (map01059)
* Metabolic pathways (map01100)
* Biosynthesis of secondary metabolites (map01110)

The enzyme described above: 6-methylsalicylic-acid synthase
EC 2.3.1.165
Class: Transferases > Acyltransferases > Transferring groups other than aminoacyl groups
Systematic name: acyl-CoA:malonyl-CoA C-acyltransferase (decarboxylating, oxoacyl-reducing, thioester-hydrolysing and cyclizing)
Also called: MSAS; 6-methylsalicylic acid synthase

Comment:
* A multienzyme complex with a tightly-bound 4'-phosphopantetheine cofactor on the acyl carrier protein. It has a similar sequence to vertebrate type I fatty acid synthase. Acetoacetyl-CoA can also act as a starter molecule.

Orthologs:
* 6-methylsalicylic acid synthase (ATX, chlB1, K15320)

History:
* EC 2.3.1.165 created 2002

References:
* Spencer JB and Jordan PM. Purification and properties of 6-methylsalicylic acid synthase from Penicillium patulum. Biochem J 288 ( Pt 3):839-46 (1992) PMID:1471999
* Child CJ et al. Structural similarities between 6-methylsalicylic acid synthase from Penicillium patulum and vertebrate type I fatty acid synthase: evidence from thiol modification studies. Biochemistry 35:12267-74 (1996) PMID:8823160
* Richardson MT et al. Tolerance and specificity of recombinant 6-methylsalicyclic acid synthase. Metab Eng 1:180-7 (1999) PMID:10935930
